A KEGG ortholog group

## Pathways
  MAPK signaling pathway - yeast (map04011)
  Mitophagy - yeast (map04139)

This ortholog is cell wall integrity and stress response component.
KEGG ortholog K11244
Symbol: WSC

## Genes in model organisms
  Saccharomyces cerevisiae (budding yeast): WSC2, WSC3, SLG1
  Schizosaccharomyces pombe (fission yeast): wsc1

## References
  Lodder AL et al. Characterization of the Wsc1 protein, a putative receptor in the stress response of Saccharomyces cerevisiae. Genetics 152:1487-99 (1999) PMID:10430578
  Philip B and Levin DE. Wsc1 and Mid2 are cell surface sensors for cell wall integrity signaling that act through Rom2, a guanine nucleotide exchange factor for Rho1. Mol Cell Biol 21:271-80 (2001) PMID:11113201
